Organism: Homo sapiens
Source: CollecTRI2
Regulator class: DNA-binding transcription factor
Content: signed links from curated resources and from text mining of abstracts (ExTRI2); counts in brackets are statements of an increase or a decrease

Activated targets (2):
- CD81 (CD81 molecule): ExTRI2; PMID 32974937
- SCX (scleraxis bHLH transcription factor): ExTRI2, GOA (2 up, 0 down); PMID 18361414, 15226298

Repressed targets (2):
- UNCX (UNC homeobox): ExTRI2; PMID 17477400
- NANOG (Nanog homeobox): ExTRI2; PMID 23395635

Targets with no sign in the literature, given a positive sign by the database's default rules (8):
- NKX3-2 (NK3 homeobox 2): ExTRI2, GEREDB; PMID 17477400
- NKX3-1 (NK3 homeobox 1): ExTRI2, GEREDB; PMID 17477400
- PAX3 (paired box 3): ExTRI2, GEREDB; PMID 17477400
- PAX9 (paired box 9): ExTRI2; PMID 17477400
- MESP2 (mesoderm posterior bHLH transcription factor 2): ExTRI2; PMID 11133162
- PAX1 (paired box 1): ExTRI2; PMID 17477400
- MKX (mohawk homeobox): GEREDB; PMID 16408284
- ALKBH5 (alkB homolog 5, RNA demethylase): ExTRI2; PMID 36899424

Regulator: TCF15 (transcription factor 15)
